phenylalanine degradation III

Organism: Mus musculus
Source: MouseCyc (gene list; steps from MetaCyc)

Identifier: PWY-5079
Synonyms: Ehrlich pathway
Pathway class: L-phenylalanine Degradation
Expected taxonomic range: Fungi
References: PMID 1478472, 12499363, 9491083, 6763508, 9491082, 12902239, 15933030

Summary (from the reference record of this pathway):
While Saccharomyces cerevisiae can utilize only a limited range of carbon sources [PMID 1478472] it can obtain its nitrogen from many different sources, including most amino acids [Large68]. The most common mechanism for retrieving the nitrogen from amino acids is transamination, using 2-oxoglutarate or other 2-oxo acids as amino acceptors. This process leaves the carbon skeleton of the amino acid intact, in the form of a 2-oxo acid. In a few cases the resulting 2-oxo acid can be directly fed into central metabolism (such as the case of L-alanine and its derived 2-keto acid, pyruvate). In most cases, though, the 2-oxo acids resulting from transamination are not intermediates of central metabolism, and are excreted from the cells after some transformation.

An important and common pathway for catabolism of amino acids by yeast is the Ehrlich pathway [Ehrlich07]. In this pathway, following transamination of an amino acid into the corresponding 2-oxo acid, the 2-oxo acid is decarboxylated to an aldehyde. Depending on the redox status of the cells [PMID 12902239], the aldehydes can then be either reduced (by alcohol dehydrogenases) to alcohols, which are called collectively "fusel alcohols", or oxidized by aldehyde dehydrogenases to organic acids ("fusel acids") [PMID 15933030].

Aromatic amino acids, such as L-phenylalanine, can be used as a nitrogen source, but not as a carbon source. Following the transamination of L-phenylalanine to 2-oxo-3-phenylpropanoate, the 2-oxo acid is converted to phenylacetaldehyde and eventually 2-phenylethanol, which is excreted from the cell [PMID 12902239]. The first step is performed by either of two aromatic amino acid transaminases. aromatic amino acid aminotransferase II is the main catabolic enzyme, and accepts 2-oxo-3-phenylpropanoate, pyruvate or 4-hydroxyphenylpyruvate, but not 2-oxoglutarate, as the amino acceptor [PMID 6763508, 9491082]. However, a reaction utilizing 2-oxoglutarate as the amino acceptor has also been demonstrated, and is likely catalyzed by aromatic amino acid aminotransferase I [PMID 6763508, 9491082, 9491083].

Once transaminated, the 2-oxo acid is decarboxylated by either of four decarboxylases, although recent results suggest that the main decarboxylase performing this reaction in vivo is the 2-oxo acid decarboxylase encoded by the gene ARO10, whose expression increased 30-fold when L-phenylalanine replaced ammonia as the culture's nitrogen source [PMID 15933030].

The last step of this pathway can be performed by any of the yeast alcohol dehydrogenases [PMID 12499363].

Reaction steps:
1. L-phenylalanine + pyruvate <=> 3-phenyl-2-oxopropanoate + L-alanine (EC 2.6.1.58; 2.6.1.58-RXN)
2. L-phenylalanine + 2-oxoglutarate <=> 3-phenyl-2-oxopropanoate + L-glutamate (EC 2.6.1.1, 2.6.1.57, 2.6.1.27; RXN-10814)
3. 3-phenyl-2-oxopropanoate + H+ => phenylacetaldehyde + CO2 (EC 4.1.1.43; PHENYLPYRUVATE-DECARBOXYLASE-RXN)
   follows step 1
4. H+ + phenylacetaldehyde + NADH <=> 2-phenylethanol + NAD+ (EC 1.1.1.1; RXN-7700)

Genes (7): Tat, D3Nds9, Adh7, Adh6b, Adh5, Adh4, Adh1
